Transport systems of one family in the Transporter Classification Database (Putative transport proteins).

The putative SpoIIIA-SpoIIQ exporter. SpoIIIAE and SpoIIQ form a transenvelop channel (resembling in function a gap junction in animals) that allows the passage of small molecules and proteins from the mother cell to the forespore (Rodrigues et al. 2016). The SpoIIIA-SpoIIQ complex appears to be a hybrid composed of different parts from well-defined specialized secretion systems (Morlot and Rodrigues 2018).
Example: SpoIIIAA-AH of Bacillus subtilis SpoIIIAA (307 aas; 0 TMSs; ATPase) (Q01367) SpoIIIAB (171 aas; 1 N-terminal TMS) (Q01368) SpoIIIAC (68 aas; 2 TMSs) (P49780) SpoIIIAD (133 aas; 3-4 TMSs) (P49781) SpoIIIAE (405 aas; 6-7 TMSs) (P49782) SpoIIIAF (206 aas; 2 TMSs) (P49783) SpoIIIAG (229 aas; 1-3 TMSs) (P49784) SpoIIIAH (218 aas; 1 N-terminal TMS) (P49785) SpoIIQ (283 aas; 1 N-terminal TMS) (P71044) [Firmicutes]
Substrates: protein
Proteins: spoIIIAC (P49780) - Stage III sporulation protein AC - Bacillus subtilis (strain 168) - 2 TMS; spoIIIAD (P49781) - Stage III sporulation protein AD - Bacillus subtilis (strain 168) - 4 TMS; spoIIIAE (P49782) - Stage III sporulation protein AE - Bacillus subtilis (strain 168) - 8 TMS - Cell membrane / Multi-pass membrane protein; spoIIIAF (P49783) - Stage III sporulation protein AF - Bacillus subtilis (strain 168) - 2 TMS - Cell membrane / Multi-pass membrane protein; spoIIIAG (P49784) - Stage III sporulation protein AG - Bacillus subtilis (strain 168) - 1 TMS - Cell membrane / Single-pass membrane protein; spoIIIAA (Q01367) - Stage III sporulation protein AA - Bacillus subtilis (strain 168) - Cell membrane / Multi-pass membrane protein; spoIIIAB (Q01368) - Stage III sporulation protein AB - Bacillus subtilis (strain 168) - 2 TMS - Cell membrane / Multi-pass membrane protein; spoIIQ (P71044) - Stage II sporulation protein Q - Bacillus subtilis (strain 168) - 1 TMS - Forespore membrane / Single-pass membrane protein
Structures: 3TUF, 3UZ0, 6DCS, 6BS9
PMIDs: 1766372, 8969508, 9384377, 19383706, 9150240, 9140963, 10781563, 15044948, 15574594, 15882622, 15752199, 16164552, 16959571, 17824930, 18077456, 18485064, 18812514

Name of this entry: The Multicomponent Putative SpoIIIAE Exporter (SpoIIIA-E) Family (TC 9.B.70).